11alpha-Hydroxy-beta-amyrin (cpd21181) in ModelSEED biochemistry

formula C30H50O2, charge 0, mass 442.0; SMILES CC1(C)CC[C@]2(C)CC[C@]3(C)C(=C[C@@H](O)[C@@H]4[C@@]5(C)CC[C@H](O)C(C)(C)[C@@H]5CC[C@]43C)[C@@H]2C1; InChIKey UBUHIKQRNDOKCZ-JABDUKPASA-N

Synonyms: 11alpha-Dihydroxyolean-12-ene; olean-12-ene-3beta,11alpha-diol

KEGG C19942; MetaCyc CPD-13666; ChEBI 63177

Formed in:
- NADPH + O2 + H+ + beta-Amyrin => H2O + NADP + 11alpha-Hydroxy-beta-amyrin (rxn16656, EC 1.14.13.134)
- O2 + beta-Amyrin + Reduced flavin <=> H2O + H+ + Flavin + 11alpha-Hydroxy-beta-amyrin (rxn45450)
- O2 + beta-amyrin + reduced [NADPH--hemoprotein reductase] <=> H2O + H+ + 11alpha-Hydroxy-beta-amyrin + oxidized [NADPH--hemoprotein reductase] (rxn50022)
Consumed in:
- NADPH + O2 + H+ + 11alpha-Hydroxy-beta-amyrin => 2 H2O + NADP + 11-Oxo-beta-amyrin (rxn16657, EC 1.14.13.134)
- O2 + Reduced flavin + 11alpha-Hydroxy-beta-amyrin <=> 2 H2O + H+ + Flavin + 11-Oxo-beta-amyrin (rxn42595)
- O2 + 11alpha-Hydroxy-beta-amyrin + reduced [NADPH--hemoprotein reductase] <=> 2 H2O + H+ + 11-Oxo-beta-amyrin + oxidized [NADPH--hemoprotein reductase] (rxn50023)